Category: Zellweger-Like Syndrome
Organism: Homo sapiens
Source: DisGeNet, disease

Members (13):
ABCD3, HSD17B4, PEX1, PEX10, PEX12, PEX13, PEX14, PEX16, PEX19, PEX2, PEX26, PEX3, PEX6